# 1-Phosphatidyl-D-myo-inositol 4,5-bisphosphate
KEGG compound C04637
Also called: 1-Phosphatidyl-1D-myo-inositol 4,5-bisphosphate; Phosphatidyl-myo-inositol 4,5-bisphosphate; Phosphatidylinositol-4,5-bisphosphate; 1,2-Diacyl-sn-glycero-3-phospho-(1'-myo-inositol-4',5'-bisphosphate)

## Properties
Formula: C11H19O19P3R2

## Reactions
1-Phosphatidyl-D-myo-inositol 4,5-bisphosphate + H2O <=> D-myo-Inositol 1,4,5-trisphosphate + 1,2-Diacyl-sn-glycerol (R03435, EC 3.1.4.11)
ATP + 1-Phosphatidyl-1D-myo-inositol 4-phosphate <=> ADP + 1-Phosphatidyl-D-myo-inositol 4,5-bisphosphate (R03469, EC 2.7.1.68)
1-Phosphatidyl-D-myo-inositol 4,5-bisphosphate + H2O <=> 1-Phosphatidyl-1D-myo-inositol 4-phosphate + Orthophosphate (R04404, EC 3.1.3.36)
Phosphatidylinositol-3,4,5-trisphosphate + H2O <=> 1-Phosphatidyl-D-myo-inositol 4,5-bisphosphate + Orthophosphate (R04513, EC 3.1.3.67)
ATP + 1-Phosphatidyl-D-myo-inositol 4,5-bisphosphate <=> ADP + Phosphatidylinositol-3,4,5-trisphosphate (R04545, EC 2.7.1.153)
ATP + 1-Phosphatidyl-1D-myo-inositol 5-phosphate <=> ADP + 1-Phosphatidyl-D-myo-inositol 4,5-bisphosphate (R05803, EC 2.7.1.149)
1-Phosphatidyl-D-myo-inositol 4,5-bisphosphate + H2O <=> 1-Phosphatidyl-1D-myo-inositol 5-phosphate + Orthophosphate (R08981, EC 3.1.3.78)

## Pathways
Inositol phosphate metabolism (map00562)
Metabolic pathways (map01100)
Phosphatidylinositol signaling system (map04070)
Phospholipase D signaling pathway (map04072)
Endocytosis (map04144)
PI3K-Akt signaling pathway (map04151)
Focal adhesion (map04510)
Fc gamma R-mediated phagocytosis (map04666)
Leukocyte transendothelial migration (map04670)
Cholinergic synapse (map04725)
Regulation of actin cytoskeleton (map04810)
GnRH secretion (map04929)
Shigellosis (map05131)
Yersinia infection (map05135)

## Modules
Inositol phosphate metabolism, PI=> PIP2 => Ins(1,4,5)P3 => Ins(1,3,4,5)P4 (M00130)

## Classification
Lipids > GP  Glycerophospholipids > GP08 Glycerophosphoinositol bisphosphates > GP0801 Diacylglycerophosphoinositol bisphosphates

## Comment
Generic compound in reaction hierarchy

## Cross-references
PubChem: 7226
ChEBI: 18348
